# Pax7-HMT complex

Organism: Mus musculus
Source: CORUM
Purification: anti tag coimmunoprecipitation
Reference: PMID 18066051

Pax7 associates with the Wdr5-Ash2L-MLL2 histone methyltransferase (HMT) complex. Binding of the Pax7-HMT complex to Myf5 resulted in H3K4 tri-methylation of surrounding chromatin. Thus, Pax7 induces chromatin modifications that stimulate transcriptional activation of target genes to regulate entry into the myogenic developmental programme.

Subunits (4):
- Ash2l (ASH2 like histone lysine methyltransferase complex subunit): Set1/Ash2 histone methyltransferase complex subunit ASH2
- Kmt2b (lysine (K)-specific methyltransferase 2B): Histone-lysine N-methyltransferase 2B 
- Pax7 (paired box 7): Paired box protein Pax-7
- Wdr5 (WD repeat domain 5): WD repeat-containing protein 5 

Functions: positive regulation of transcription, DNA-templated; protein hydroxylation; protein methylation; skeletal muscle tissue development; nucleus
